A biochemical reaction

[Equation]
2,4-Dinitrotoluene + NADH + Oxygen + H+ <=> 4-Methyl-5-nitrocatechol + NAD+ + Nitrite

[Compounds]
  NAD+ (C00003, C21H28N7O14P2)
  NADH (C00004, C21H29N7O14P2)
  Oxygen (C00007, O2)
  H+ (C00080, H)
  Nitrite (C00088, HNO2)
  2,4-Dinitrotoluene (C11006, C7H6N2O4)
  4-Methyl-5-nitrocatechol (C18315, C7H7NO4)

[Substrate-product pairs]
  NAD+ / NADH (RC00001)
  2,4-Dinitrotoluene / 4-Methyl-5-nitrocatechol (RC01801)

[Pathways]
  Nitrotoluene degradation (map00633)
  Microbial metabolism in diverse environments (map01120)
  Degradation of aromatic compounds (map01220)

Name of this reaction: 2,4-dinitrotoluene,NADH:oxygen oxidoreductase (4,5-hydroxylating, nitrite-releasing)
KEGG reaction R09233

[Enzymes]
  2,4-dinitrotoluene dioxygenase (EC 1.14.12.24)

[Orthologs]
  naphthalene 1,2-dioxygenase ferredoxin component (nahAb, nagAb, K14578)
  naphthalene 1,2-dioxygenase subunit alpha (nahAc, ndoB, K14579)
  naphthalene 1,2-dioxygenase subunit beta (nahAd, ndoC, K14580)
  naphthalene 1,2-dioxygenase ferredoxin reductase component (nahAa, nagAa, K14581)

[Cross-references]
  RHEA: 46763
